Synthesis and metabolism of oxysterol modulators of Hh signalling
Cholesterolomics: An update. William J. Griffiths, et al. Anal Biochem. 2017 May 1;524:56-67. PMC5378159, F3

Synthesis and metabolism of oxysterol modulators of Hh signalling. Some of the oxysterols are prevalent in patients suffering from NP-C disease or SLOS. Full stereochemistry is shown only for the initial sterols in the pathways. Systematic names given in parenthesis. Enzymes are indicated where known. Broken arrows indicate postulated pathway and enzyme.

Possible Homo sapiens genes, matched automatically to the figure's text: DHCR7, CYP7A1, CYP27A1, HSD11B1, UGT3A1
Possible Mus musculus genes, matched automatically to the figure's text: Dhcr7, hl, H1, Cyp7a1, oh, Cyp27a1, Hsd11b1, Ugt3a2
